glutamate dehydrogenase [NAD(P)+]
EC 1.4.1.3
Class: Oxidoreductases > Acting on the CH-NH2 group of donors > With NAD+ or NADP+ as acceptor
Systematic name: L-glutamate:NAD(P)+ oxidoreductase (deaminating)
Also called: glutamic dehydrogenase; glutamate dehydrogenase [NAD(P)+]

Reaction
L-glutamate + H2O + NAD(P)+ = 2-oxoglutarate + NH3 + NAD(P)H + H+

Reactions in KEGG
alpha-Amino acid + H2O + NAD+ <=> 2-Oxo acid + Ammonia + NADH + H+ (R00145)
alpha-Amino acid + H2O + NADP+ <=> 2-Oxo acid + Ammonia + NADPH + H+ (R00146)
L-Glutamate + NADP+ + H2O <=> 2-Oxoglutarate + Ammonia + NADPH + H+ (R00248)
L-Glutamate + NAD+ + H2O <=> 2-Oxoglutarate + Ammonia + NADH + H+ (R00243)

Substrates
L-glutamate; H2O; NAD+; NADP+

Products
2-oxoglutarate; NH3; NADH; NADPH; H+

Pathways
Arginine biosynthesis (map00220)
Alanine, aspartate and glutamate metabolism (map00250)
Nitrogen metabolism (map00910)
Metabolic pathways (map01100)
Microbial metabolism in diverse environments (map01120)

Orthologs
glutamate dehydrogenase (NAD(P)+) (GLUD1_2, gdhA, K00261): human GLUD1, GLUD2; Arabidopsis GDH3, GDH2, GDH1

History
EC 1.4.1.3 created 1961

References
OLSON JA and ANFINSEN CB. The crystallization and characterization of L-glutamic acid dehydrogenase. J Biol Chem 197:67-79 (1952) PMID:12981035
Smith EL et al. Glutamate dehydrogenases. In: Boyer PD (ed). The Enzymes. 3rd ed. Vol. 11. New York: Academic Press; 1975. p. 293-367.
STRECKER HJ. Glutamic dehydrogenase. Arch Biochem Biophys 46:128-40 (1953) PMID:13092953
